# Argininosuccinate lyase (gene ARGH, UniProt Q8A1D3, HMDBP12502); also called ASAL, Arginosuccinase

Organism: Bacteroides thetaiotaomicron VPI-5482
EC: 4.3.2.1
Domains: Lyase_1 (PF00206)

## Reactions
reaction R01086 (experimental data)

## Associated metabolites
Carbamoyl

## Pathways
Alanine, aspartate and glutamate metabolism (map00250); Arginine biosynthesis (map00220); Biosynthesis of amino acids (map01230); Biosynthesis of secondary metabolites (map01110); L-arginine biosynthesis

## Gene Ontology
Biological process: arginine biosynthetic process via ornithine
Cellular component: cytosol
Molecular function: argininosuccinate lyase activity

## References
PMID 12663928